# HOXA10 (homeobox A10)

Organism: Homo sapiens
Source: CollecTRI2
Regulator class: DNA-binding transcription factor
Content: signed links from curated resources and from text mining of abstracts (ExTRI2); counts in brackets are statements of an increase or a decrease

Activated targets (66):
- CTNNB1 (catenin beta 1): ExTRI2 (2 up, 2 down); PMID 32299243, 22493287, 23038246
- BCL2 (BCL2 apoptosis regulator): ExTRI2 (5 up, 0 down); PMID 31364281, 31413090, 24607788
- MCL1 (MCL1 apoptosis regulator, BCL2 family member): ExTRI2; PMID 33831733, 31413090
- GFI1 (growth factor independent 1 transcriptional repressor): ExTRI2; PMID 17234739
- FGF2 (fibroblast growth factor 2): ExTRI2, NTNU Curated (4 up, 0 down); PMID 24089521, 22493287, 23038246, 27340869
- GABARAP (GABA type A receptor-associated protein): ExTRI2; PMID 20103740
- FZD1 (frizzled class receptor 1): ExTRI2; PMID 15849172
- TGFB2 (transforming growth factor beta 2): ExTRI2 (5 up, 0 down); PMID 21087928, 24464212, 31985027, 33563300
- CCND1 (cyclin D1): ExTRI2 (2 up, 0 down); PMID 31440094, 24943991
- CAPN5 (calpain 5): ExTRI2, GEREDB (2 up, 0 down); PMID 18829447
- SPIB (Spi-B transcription factor): ExTRI2; PMID 18692240
- HTR1D (5-hydroxytryptamine receptor 1D): ExTRI2; PMID 35813473
- SKP2 (S-phase kinase associated protein 2): ExTRI2; PMID 34293937
- PCNA (proliferating cell nuclear antigen): ExTRI2; PMID 31440094
- DKK1 (dickkopf Wnt signaling pathway inhibitor 1): ExTRI2 (3 up, 0 down); PMID 32299243, 17234739
- TP53 (tumor protein p53): ExTRI2, TRRUST, GEREDB (5 up, 2 down); PMID 21993662, 15044858, 22439757, 26478432, 24607788, 31440094
- MMP26 (matrix metallopeptidase 26): ExTRI2 (2 up, 0 down); PMID 24565841
- MMP3 (matrix metallopeptidase 3): ExTRI2 (4 up, 0 down); PMID 24464212
- ARIH2 (ariadne RBR E3 ubiquitin protein ligase 2): ExTRI2 (6 up, 1 down); PMID 21454682, 25895533, 29459712
- METTL3 (methyltransferase 3, N6-adenosine-methyltransferase complex catalytic subunit): ExTRI2; PMID 33563300
- FKBP4 (FKBP prolyl isomerase 4): ExTRI2 (4 up, 0 down); PMID 22279148, 15528267
- SPI1 (Spi-1 proto-oncogene): ExTRI2; PMID 18692240
- VIM (vimentin): ExTRI2; PMID 30714135
- CHDH (choline dehydrogenase): ExTRI2; PMID 36588458
- BGLAP (bone gamma-carboxyglutamate protein): ExTRI2 (2 up, 0 down); PMID 17325044, 20439491
- MYLK (myosin light chain kinase): SIGNOR (2 up, 0 down); PMID 15886193
- GATA1 (GATA binding protein 1): ExTRI2; PMID 17234739
- MIR99A (microRNA 99a): ExTRI2 (2 up, 0 down); PMID 36634415, 24736844
- IGKV4-1 (immunoglobulin kappa variable 4-1): ExTRI2; PMID 29342970
- CDH2 (cadherin 2): ExTRI2; PMID 30714135
- CDK6 (cyclin dependent kinase 6): ExTRI2; PMID 16337623, 24943991
- WNT10B (Wnt family member 10B): ExTRI2; PMID 15849172
- ABCC1 (ATP binding cassette subfamily C member 1 (ABCC1 blood group)): ExTRI2; PMID 37830154
- RAB31 (RAB31, member RAS oncogene family): ExTRI2 (2 up, 0 down); PMID 35072529
- ZIC2 (Zic family zinc finger 2): ExTRI2 (4 up, 0 down); PMID 28338202
- MMP9 (matrix metallopeptidase 9): ExTRI2; PMID 30714135
- CDKN2A (cyclin dependent kinase inhibitor 2A): ExTRI2; PMID 24943991
- MMP2 (matrix metallopeptidase 2): ExTRI2; PMID 30714135, 27579887
- DUSP4 (dual specificity phosphatase 4): ExTRI2, NTNU Curated (6 up, 0 down); PMID 17430893, 19022774
- KCND3 (potassium voltage-gated channel subfamily D member 3): ExTRI2; PMID 34248630
- YBX1 (Y-box binding protein 1): ExTRI2; PMID 35521747
- DCTN6 (dynactin subunit 6): ExTRI2; PMID 24943991
- ID2 (inhibitor of DNA binding 2): ExTRI2, TRRUST, GEREDB (3 up, 0 down); PMID 20565746
- HMGN3 (high mobility group nucleosomal binding domain 3): ExTRI2; PMID 26112184
- PGP (phosphoglycolate phosphatase): ExTRI2; PMID 37830154
- ITGB3 (integrin subunit beta 3): ExTRI2, TRRUST, TFactS, GEREDB, DoRothEA_A (9 up, 1 down); PMID 11875117, 17439948, 17350963, 25792996, 30522400, 33987360, 27340869, 24037888 and 1 more
- MYB (MYB proto-oncogene, transcription factor): ExTRI2 (2 up, 0 down); PMID 29228732
- IGFBP1 (insulin like growth factor binding protein 1): ExTRI2, TRRUST, SIGNOR, GEREDB, DoRothEA_A (8 up, 6 down); PMID 15200677, 20478621, 17350963, 30522400, 12489992, 19727442, 37342578
- CAMKK2 (calcium/calmodulin dependent protein kinase kinase 2): ExTRI2; PMID 34293937
- PRL (prolactin): ExTRI2, GEREDB (4 up, 1 down); PMID 20478621, 26112184, 27579887, 14648870, 19727442
- MYC (MYC proto-oncogene, bHLH transcription factor): ExTRI2; PMID 24943991
- CDH1 (cadherin 1): ExTRI2, GEREDB, NTNU Curated (4 up, 1 down); PMID 16424022, 35044439, 30714135
- CCNB2 (cyclin B2): ExTRI2, GEREDB (2 up, 0 down); PMID 18456676
- MMP1 (matrix metallopeptidase 1): ExTRI2; PMID 34293937
- RUNX2 (RUNX family transcription factor 2): ExTRI2 (4 up, 0 down); PMID 17325044, 18701816, 26741129
- HDAC1 (histone deacetylase 1): ExTRI2 (4 up, 0 down); PMID 31440094, 33596966
- IKBKB (inhibitor of nuclear factor kappa B kinase subunit beta): ExTRI2 (2 up, 0 down); PMID 35553652
- CCND3 (cyclin D3): ExTRI2 (2 up, 0 down); PMID 23008516, 9924184
- CDK1 (cyclin dependent kinase 1): ExTRI2, GEREDB (2 up, 0 down); PMID 18456676
- FZD5 (frizzled class receptor 5): ExTRI2; PMID 15849172
- HLF (HLF transcription factor, PAR bZIP family member): ExTRI2; PMID 17234739
- GDF5 (growth differentiation factor 5): ExTRI2 (2 up, 0 down); PMID 38123662
- BHLHE22 (basic helix-loop-helix family member e22): TRRUST; PMID 17350963
- CDX4 (caudal type homeobox 4): ExTRI2, GOA (11 up, 1 down); PMID 21471217, 25531430, 23038246
- ABCB1 (ATP binding cassette subfamily B member 1): ExTRI2 (3 up, 0 down); PMID 27035504
- MAPK14 (mitogen-activated protein kinase 14): ExTRI2; PMID 36760373, 24464212

Repressed targets (38):
- ALPL (alkaline phosphatase, biomineralization associated): ExTRI2; PMID 32299243
- BCL2L11 (BCL2 like 11): ExTRI2; PMID 20565746
- BMP2 (bone morphogenetic protein 2): ExTRI2 (1 up, 1 down); PMID 36989847
- CD33 (CD33 molecule): ExTRI2 (0 up, 2 down); PMID 17138561, 17439948
- CDKN1A (cyclin dependent kinase inhibitor 1A): ExTRI2, NTNU Curated (2 up, 1 down); PMID 11040212, 24943991, 26097543
- CDKN1C (cyclin dependent kinase inhibitor 1C): ExTRI2, TRRUST (0 up, 3 down); PMID 15749785
- CYBB (cytochrome b-245 beta chain): ExTRI2, NTNU Curated (0 up, 15 down); PMID 17439948, 16210632, 15681849, 19022774, 17138561, 15496449, 12145285, 10766757 and 1 more
- ELF1 (E74 like ETS transcription factor 1): ExTRI2; PMID 18692240
- EMX2 (empty spiracles homeobox 2): ExTRI2, TRRUST, TFactS, SIGNOR, GEREDB, DoRothEA_A (4 up, 14 down); PMID 15494461, 12482956, 15126568, 17350963, 21757506, 33987360, 25792996, 26896429 and 2 more
- ERG (ETS transcription factor ERG): ExTRI2; PMID 18692240
- ERVW-1 (endogenous retrovirus group W member 1, envelope): ExTRI2; PMID 28674422
- ESR1 (estrogen receptor 1): ExTRI2; PMID 35917434
- ESR2 (estrogen receptor 2): ExTRI2; PMID 35917434
- FASN (fatty acid synthase): ExTRI2; PMID 30667363
- GJA1 (gap junction protein alpha 1): ExTRI2 (0 up, 2 down); PMID 28372536
- IBSP (integrin binding sialoprotein): ExTRI2; PMID 32299243
- IL11 (interleukin 11): ExTRI2, TRRUST, GEREDB (0 up, 3 down); PMID 20478621
- IL15 (interleukin 15): ExTRI2, TRRUST, GEREDB (3 up, 1 down); PMID 20478621
- IL1B (interleukin 1 beta): ExTRI2 (0 up, 2 down); PMID 28372536
- IL6 (interleukin 6): ExTRI2 (0 up, 3 down); PMID 28372536, 28520923
- KAT2B (lysine acetyltransferase 2B): ExTRI2; PMID 19084499, 32197234
- KLF9 (KLF transcription factor 9): ExTRI2, TRRUST (0 up, 7 down); PMID 20463357
- KRT15 (keratin 15): ExTRI2 (0 up, 2 down); PMID 24532216
- LIF (LIF interleukin 6 family cytokine): ExTRI2 (0 up, 2 down); PMID 28520923
- MEF2C (myocyte enhancer factor 2C): ExTRI2, SIGNOR (0 up, 4 down); PMID 21261500
- MIR144 (microRNA 144): ExTRI2; PMID 30714135
- MMP11 (matrix metallopeptidase 11): ExTRI2; PMID 33462609
- MYCN (MYCN proto-oncogene, bHLH transcription factor): ExTRI2, TRRUST, SIGNOR (3 up, 1 down); PMID 21261500
- NCF2 (neutrophil cytosolic factor 2): ExTRI2, NTNU Curated (0 up, 12 down); PMID 17439948, 16210632, 12145285, 19022774, 17138561, 14512427
- PHGDH (phosphoglycerate dehydrogenase): ExTRI2, TRRUST, SIGNOR, GEREDB, DoRothEA_A (0 up, 8 down); PMID 19778996
- PTEN (phosphatase and tensin homolog): ExTRI2; PMID 25120782
- PTGS2 (prostaglandin-endoperoxide synthase 2): ExTRI2 (1 up, 1 down); PMID 20814169, 28372536, 27579887
- RARB (retinoic acid receptor beta): ExTRI2 (0 up, 2 down); PMID 32959699
- SNAI1 (snail family transcriptional repressor 1): ExTRI2, TRRUST (0 up, 2 down); PMID 16424022
- SP7 (Sp7 transcription factor): ExTRI2; PMID 21597276
- STAT3 (signal transducer and activator of transcription 3): ExTRI2; PMID 30674631
- TDO2 (tryptophan 2,3-dioxygenase): ExTRI2 (4 up, 3 down); PMID 20959529
- WT1 (WT1 transcription factor): ExTRI2, TRRUST; PMID 19017365, 23888944

Targets with no sign in the literature, given a positive sign by the database's default rules (42):
- BANF1 (barrier to autointegration nuclear assembly factor 1): ExTRI2; PMID 37432996
- HAND2 (heart and neural crest derivatives expressed 2): ExTRI2; PMID 26112184
- CDK4 (cyclin dependent kinase 4): ExTRI2; PMID 16337623
- HMGCR (3-hydroxy-3-methylglutaryl-CoA reductase): ExTRI2; PMID 35546998
- HOXA9 (homeobox A9): ExTRI2; PMID 31443434
- PDIA4 (protein disulfide isomerase family A member 4): ExTRI2; PMID 37432996
- PTGER3 (prostaglandin E receptor 3): ExTRI2, GEREDB; PMID 10379898
- SMARCC1 (SWI/SNF related BAF chromatin remodeling complex subunit C1): ExTRI2; PMID 31443434
- LYL1 (LYL1 basic helix-loop-helix family member): ExTRI2, TRRUST; PMID 19608273
- SPAST (spastin): ExTRI2; PMID 21757506
- HOXA10 (homeobox A10): HTRI; PMID 16580301
- PRDM16 (PR/SET domain 16): ExTRI2; PMID 31443434
- MSMO1 (methylsterol monooxygenase 1): ExTRI2; PMID 35546998
- ALKBH5 (alkB homolog 5, RNA demethylase): ExTRI2; PMID 34496932
- HGF (hepatocyte growth factor): ExTRI2; PMID 16337623
- PTGER4 (prostaglandin E receptor 4): ExTRI2, GEREDB; PMID 10379898
- TP63 (tumor protein p63): ExTRI2; PMID 35858923
- HMGCS1 (3-hydroxy-3-methylglutaryl-CoA synthase 1): ExTRI2; PMID 35546998
- EBP (EBP cholestenol delta-isomerase): ExTRI2; PMID 35546998
- CCNG1 (cyclin G1): ExTRI2; PMID 15661853
- ACAT2 (acetyl-CoA acetyltransferase 2): ExTRI2; PMID 35546998
- MIR320A (microRNA 320a): ExTRI2; PMID 26741129
- FOXM1 (forkhead box M1): ExTRI2; PMID 26350477
- TYMS (thymidylate synthetase): ExTRI2; PMID 37432996
- MAPK1 (mitogen-activated protein kinase 1): ExTRI2; PMID 36760373
- CDKN2B (cyclin dependent kinase inhibitor 2B): ExTRI2; PMID 12554760
- GDF10 (growth differentiation factor 10): ExTRI2; PMID 16337623
- CORO1A (coronin 1A): ExTRI2; PMID 12554760
- MAFB (MAF bZIP transcription factor B): ExTRI2; PMID 18832725
- SQLE (squalene epoxidase): ExTRI2; PMID 35546998
- MRPS10 (mitochondrial ribosomal protein S10): ExTRI2; PMID 37432996
- HOXB4 (homeobox B4): ExTRI2; PMID 31443434
- TRIM27 (tripartite motif containing 27): ExTRI2; PMID 31443434
- VEGFA (vascular endothelial growth factor A): ExTRI2; PMID 27579887
- EDNRA (endothelin receptor type A): GEREDB; PMID 20371740
- MIR6509 (microRNA 6509): ExTRI2; PMID 35521747
- CCNG2 (cyclin G2): ExTRI2; PMID 15661853
- MAPK8 (mitogen-activated protein kinase 8): ExTRI2; PMID 36760373
- SNAI2 (snail family transcriptional repressor 2): ExTRI2; PMID 16337623
- HMGN5 (high mobility group nucleosome binding domain 5): ExTRI2; PMID 27579887
- EIF4G1 (eukaryotic translation initiation factor 4 gamma 1): ExTRI2; PMID 37432996
- FOSL1 (FOS like 1, AP-1 transcription factor subunit): ExTRI2; PMID 32271412
